A KEGG ortholog group

Functional classification:
  KEGG Orthology (KO) > Brite Hierarchies > Protein families: genetic information processing > Chromosome and associated proteins
  Chromosome and associated proteins > Eukaryotic type > Histone modification proteins > HDAC complexes > Other HDAC associated proteins

This ortholog is ankyrin repeat family A protein 2.
KEGG ortholog K21486
Symbol: ANKRA2

Genes in model organisms:
  Homo sapiens (human): ANKRA2
  Mus musculus (house mouse): Ankra2
  Drosophila melanogaster (fruit fly): CG5846
  Rattus norvegicus (rat): Ankra2l1, Ankra2
  Danio rerio (zebrafish): ankra2

Cross-references:
  GO: 0042826 0050750

References:
  Rader K et al. Characterization of ANKRA, a novel ankyrin repeat protein that interacts with the cytoplasmic domain of megalin. J Am Soc Nephrol 11:2167-78 (2000)
